GCM1 (Homo sapiens): relations recorded in Comparative Toxicogenomics Database
Gene-to-gene relations here were derived automatically, often by joining two papers through a shared chemical. They need not mean that one gene acts on the other.

GCM1 is affected by CGP 52608 [PMID 28238834]; Delta(9)-tetrahydrocannabinol [PMID 26070387]; Licochalcone B [PMID 33647349]; N-[2-(4-bromocinnamylamino)ethyl]isoquinoline-5-sulfonamide [PMID 16166624]; Rosiglitazone [PMID 27879033]; benzo[a]pyrene [PMID 27901495]; benzo[e]pyrene [PMID 30157460]; beta-naphthoflavone [PMID 32858204]; bisphenol A [PMID 28505145, 31601247]; carmustine [PMID 15980968]; chlorpyrifos [PMID 22285354]; colforsin daropate hydrochloride [PMID 16166624, 31278978, 37385477]; ethylparaben [PMID 37690743]; fulvestrant [PMID 31601247]; leflunomide [PMID 28988120]; methapyrilene [PMID 30157460]; methylarsonous acid [PMID 23876855]; methylmercury chloride [PMID 23903816, 28001369]; perfluorooctane-1-sulfonic acid [PMID 32790152]; perfluorooctanoic acid [PMID 32790152]; trichostatin A [PMID 16166624]; urethane [PMID 28818685]; valproic acid [PMID 27188386, 29154799, 37385477].
GCM1 is in a complex with CREBBP; RORA.